ATM–Dependent MiR-335 Targets CtIP and Modulates the DNA Damage Response
ATM–Dependent MiR-335 Targets CtIP and Modulates the DNA Damage Response. Nathan T. Martin, et al. PLoS Genet. 2013 May;9(5):e1003505. PMC3656122, F1

In response to IR, miR-335 is downregulated by pCREB in an ATM dependent manner. MiR-335 downregulates CtIP and likely modulates the initiation of DNA end resection and repair. MiR-335 is also subject to epigenetic regulation by DNA methylation. The shaded box indicates that the miR-335-CtIP signaling axis is modulated by both irradiation and DNA methylation.

Candidate Homo sapiens genes, from OCR of the figure and alias matching: ATM, RBBP8, ENG
